# CALHM5
Organism: Homo sapiens
Identifier: Q8N5C1
Protein name: Calcium homeostasis modulator protein 5

Regulation collected from pathway and interaction resources:
AR (Androgen receptor) regulates transcription of CALHM5 [HTRIdb; PMID 20610535]

Intercellular roles and location: cell surface, cell surface enzyme, extracellular, ion channel, transmembrane, transporter